Type: synthetic organic

Targets:
ETA receptor [EDNRA] (antagonist, selective; pA2 8.1-9.2; human; PMID 10066864, 9023329)
ETA receptor [EDNRA] (antagonist, selective; pKd 9.0-9.8; human; PMID 9023329)

Ligand: PD-156707